EC 1.8.99.5: dissimilatory sulfite reductase (BRENDA) (part 2 of 2)
Reaction: a [DsrC protein]-S-sulfanyl-L-cysteine + 2 acceptor + 3 H2O = sulfite + a [DsrC protein]-dithiol + 2 reduced acceptor + 2 H+

Cloning:
- gene MET5, DNA and amino acid sequence determination and analysis; Cryptococcus neoformans var. neoformans [Nguyen 2021]
- structure with the alpha and beta subunits bound to the DsrC protein. The alpha2beta2gamma2 assembly contains two siroheme-[4Fe4S] cofactors bound by DsrB, two sirohydrochlorins and two [4Fe-4S]-centers bound by DsrA, and another four [4Fe-4S]-centers in the ferredoxin domains. A sulfite molecule, coordinating the siroheme, is found at the active site. The DsrC protein is bound in a cleft between DsrA and DsrB with its conserved C-terminal cysteine reaching the distal side of the siroheme. The process of sulfite reduction may involve DsrAB, DsrC, and the DsrMKJOP membrane complex (a membrane complex with putative disulfide/thiol reductase activity), in which two of the six electrons for reduction of sulfite derive from the membrane quinone pool; Desulfovibrio vulgaris [Oliveira 2008b]

Purification:
- both from membrane and soluble fraction; Desulfovibrio desulfuricans [Steuber 1995]
- Q sepharose column chromatography; Desulfovibrio vulgaris, Archaeoglobus fulgidus [Leavitt 2015]

Names used:
- CNL05500; Cryptococcus neoformans var. neoformans [Nguyen 2021]
- dSiR; Allochromatium vinosum [Ghosh 2015]
- DsrA; Chlorobium limicola, Candidatus Ruthia magnifica, Pelodictyon luteolum, Candidatus Thiobios zoothamnicoli, Chlorobium phaeovibrioides, Halochromatium salexigens, Magnetospirillum gryphiswaldense [Mori 2013]
- DsrA (alpha subunit of dissimilatory sulfite reductase); Desulfovibrio vulgaris, Desulfosporosinus orientis, Chlorobium phaeobacteroides, Thermaerobacter marianensis, Desulfitobacterium dichloroeliminans [Lee 2014]
- DsrAB; Allochromatium vinosum, Desulfovibrio vulgaris, Archaeoglobus fulgidus [Ghosh 2015, Leavitt 2015]
- DsrC; Archaeoglobus fulgidus, Pyrobaculum aerophilum [Mander 2005, Cort 2001]
- DsvA; Desulfovibrio vulgaris [Oliveira 2008b]
- DsvB; Desulfovibrio vulgaris [Oliveira 2008b]
- MET5; Cryptococcus neoformans var. neoformans [Nguyen 2021]
- octahaemcytochrome c MccA; Wolinella succinogenes [Hermann 2015]
- PAE2566; Pyrobaculum aerophilum [Cort 2001]
- SiRA; Wolinella succinogenes [Hermann 2015]
- sulfite reductase; Wolinella succinogenes, Cryptococcus neoformans var. neoformans [Hermann 2015, Nguyen 2021]

References:
[Steuber 1995] Steuber, J.; Arendsen, A.F.; Hagen, W.R.; Kroneck, P.M.H. Molecular properties of the dissimilatory sulfite reductase from Desulfovibrio desulfuricans and comparison with the enzyme from Desulfovibrio vulgaris (Hildenborough) (1995), Eur. J. Biochem., 233, 873-879.
[Mander 2005] Mander, G.J.; Weiss, M.S.; Hedderich, R.; Kahnt, J.; Ermler, U.; Warkentin, E. X-ray structure of the gamma-subunit of a dissimilatory sulfite reductase: fixed and flexible C-terminal arms (2005), FEBS Lett., 579, 4600-4604.
[Oliveira 2008b] Oliveira, T.F.; Vonrhein, C.; Matias, P.M.; Venceslau, S.S.; Pereira, I.A.; Archer, M. The crystal structure of Desulfovibrio vulgaris dissimilatory sulfite reductase bound to DsrC provides novel insights into the mechanism of sulfate respiration (2008), J. Biol. Chem., 283, 34141-34149.
[Ghosh 2015] Ghosh, S.; Bagchi, A. Intermolecular interaction study of dissimilatory sulfite reductase (DsrAB) from sulfur oxidizing proteobacteria Allchromatium vinosum (2015), AIDS Res. Hum. Retroviruses, 340, 19-27.
[Cort 2001] Cort, J.R.; Mariappan, S.V.; Kim, C.Y.; Park, M.S.; Peat, T.S.; Waldo, G.S.; Terwilliger, T.C.; Kennedy, M.A. Solution structure of Pyrobaculum aerophilum DsrC, an archaeal homologue of the gamma subunit of dissimilatory sulfite reductase (2001), Eur. J. Biochem., 268, 5842-5850.
[Mori 2013] Mori, Y.; Kataoka, T.; Okamura, T.; Kondo, R. Dominance of green sulfur bacteria in the chemocline of the meromictic Lake Suigetsu, Japan, as revealed by dissimilatory sulfite reductase gene analysis (2013), Arch. Microbiol., 195, 303-312 .
[Leavitt 2015] Leavitt, W.D.; Bradley, A.S.; Santos, A.A.; Pereira, I.A.; Johnston, D.T. Sulfur isotope effects of dissimilatory sulfite reductase (2015), Front. Microbiol., 6, 1392 .
[Lee 2014] Lee, J.; Kim, B.; Ki, M. Construction of aligned database of dsrA, a gene encoding dissimilatory sulfite reductase alpha subunit, for metagenomic studies of sulfate-reducing bacteria (2014), J. Korean Soc. Appl. Biol. Chem., 57, 419-427 .
[Hermann 2015] Hermann, B.; Kern, M.; La Pietra, L.; Simon, J.; Einsle, O. The octahaem MccA is a haem c-copper sulfite reductase (2015), Nature, 520, 706-709 .
[Nguyen 2021] Nguyen, P.T.; Toh-E, A.; Nguyen, N.H.; Imanishi-Shimizu, Y.; Watanabe, A.; Kamei, K.; Shimizu, K. Identification and characterization of a sulfite reductase gene and new insights regarding the sulfur-containing amino acid metabolism in the basidiomycetous yeast Cryptococcus neoformans (2021), Curr. Genet., 67, 115-128 .